4-O-phospho-D-threonate + NAD(+) = 3-dehydro-4-O-phospho-L-erythronate + NADH + H(+)
Rhea reaction RHEA:52400

Left side:
- 4-O-phospho-D-threonate [4-O-phosphonato-D-threonate(3−)]: CHEBI:136590; formula C4H6O8P, charge -3; SMILES O=C([O-])[C@@H](O)[C@H](O)COP(=O)([O-])[O-]
- NAD(+) [NAD(1−)]: CHEBI:57540; formula C21H26N7O14P2, charge -1; SMILES NC(=O)c1ccc[n+]([C@@H]2O[C@H](COP(=O)([O-])OP(=O)([O-])OC[C@H]3O[C@@H](n4cnc5c(N)ncnc54)[C@H](O)[C@@H]3O)[C@@H](O)[C@H]2O)c1
Right side:
- 3-dehydro-4-O-phospho-L-erythronate [(S)-2-hydroxy-3-oxo-4-(phosphonatooxy)butanoate(3−)]: CHEBI:136592; formula C4H4O8P, charge -3; SMILES O=C([O-])[C@@H](O)C(=O)COP(=O)([O-])[O-]
- NADH [NADH(2−)]: CHEBI:57945; formula C21H27N7O14P2, charge -2; SMILES NC(=O)C1=CN([C@@H]2O[C@H](COP(=O)([O-])OP(=O)([O-])OC[C@H]3O[C@@H](n4cnc5c(N)ncnc54)[C@H](O)[C@@H]3O)[C@@H](O)[C@H]2O)C=CC1
- H(+) [hydron]: CHEBI:15378; formula H, charge 1; SMILES [H+]
Reaction SMILES (left to right): O=C([O-])[C@@H](O)[C@H](O)COP(=O)([O-])[O-].NC(=O)C1=CC=C[N+]([C@@H]2O[C@H](COP(=O)([O-])OP(=O)([O-])OC[C@H]3O[C@@H](N4C=NC5=C4N=CN=C5N)[C@H](O)[C@@H]3O)[C@@H](O)[C@H]2O)=C1>>O=C([O-])[C@@H](O)C(=O)COP(=O)([O-])[O-].NC(=O)C1=CN([C@@H]2O[C@H](COP(=O)([O-])OP(=O)([O-])OC[C@H]3O[C@@H](N4C=NC5=C4N=CN=C5N)[C@H](O)[C@@H]3O)[C@@H](O)[C@H]2O)C=CC1.[H+]
Status: approved, chemically balanced.
Cross-references: MetaCyc RXN-18599
Comment: RHEA:52400 par of RHEA:52396

Literature: PMID:27402745
